Reaction: succinate (MNXM25) + Acceptor (MNXM8975) = a reduced two electron carrier (MNXM36) + fumarate (MNXM737340)
Not balanced or not checked.
Compounds:
- succinate (MNXM25; chebi:30031), C4H4O4, charge -2, SMILES O=C([O-])CCC(=O)[O-]
- Acceptor (MNXM8975; keggC:C00028)
- a reduced two electron carrier (MNXM36; metacycM:Donor-H2), H4*, charge 0, SMILES [H][*]([H])([H])[H]
- fumarate (MNXM737340; chebi:29806), C4H2O4, charge -2, SMILES O=C([O-])/C=C/C(=O)[O-]

The same reaction in each source database:
- ModelSEED: Succinate + Acceptor = Fumarate + Donor-H2

Names: succinate:(acceptor) oxidoreductase; SUCC-FUM-OXRED-RXN.c; Succinate dehydrogenase; fumarate dehydrogenase; fumarate reductase; fumaric hydrogenase; succinate dehydrogenase; succinate dehydrogenation; succinate oxidation; succinate oxidoreductase; succinate:acceptor oxidoreductase; succinic acid dehydrogenase; succinic dehydrogenase; succinodehydrogenase; succinyl dehydrogenase; SUCC-FUM-OXRED-RXN.e; SUCC-FUM-OXRED-RXN.m
EC numbers: 1.3.99.1 (Deleted entry)
Source identifiers: ModelSEED rxn27226, ModelSEED rxn27227, ModelSEED rxn28990
MetaNetX MNXR178000
